Source: MetaCyc pathway diagram

Processes:
1. 2 H+ + salicylate + NADH + O2 => NAD+ + CO2 + H2O + catechol
   catalysed by: NahG; NahW; SalA; salicylate monooxygenase
2. catechol + O2 => 2 H+ + cis,cis-muconate
   catalysed by: CatA; SalD
3. cis,cis-muconate + H+ => (+)-muconolactone
   catalysed by: chloromuconate cycloisomerase; SalC; CatB
4. (+)-muconolactone => (4,5-dihydro-5-oxofuran-2-yl)-acetate
   catalysed by: CatC
5. (4,5-dihydro-5-oxofuran-2-yl)-acetate + H2O => H+ + 3-oxoadipate
   catalysed by: PcaD
6. 3-oxoadipate + succinyl-CoA => 3-oxoadipyl-CoA + succinate
   catalysed by: β-ketoadipate:succinyl CoA transferase (PcaJ, PcaI)
7. acetyl-CoA + succinyl-CoA => coenzyme A + 3-oxoadipyl-CoA
   catalysed by: PaaJ; PcaF; PcaF (inhibited by 5-chloro-4-oxopentanoate, hydrogen cyanide, Cu2+, 2-chloro-3-oxoadipate, 2-hydroxy-3-oxoadipate, Zn2+)

The pathway described above is: superpathway of salicylate degradation

Identifier: PWY-6182
